# superpathway of pyrimidine ribonucleotides de novo biosynthesis (PWY0-162)

Organism: Pseudomonas aeruginosa PAO1
Source: PAMDB

## Proteins
dihydroorotase (pyrQ, PA5541); Orotidine 5'-phosphate decarboxylase (pyrF, PA2876); CTP synthase (pyrG, PA3637); Aspartate carbamoyltransferase catalytic chain (pyrB, PA0402); Carbamoyl-phosphate synthase large chain (carB, PA4756); Orotate phosphoribosyltransferase (pyrE, PA5331); Carbamoyl-phosphate synthase small chain (carA, PA4758); Dihydroorotase (pyrC, PA3527)

## Metabolites
Hydrogen ion; ATP; ADP; Water; phosphate; diphosphate; Carbon dioxide; Hydrogen carbonate; orotate; carbamoyl-phosphate; L-aspartate; (S)-dihydroorotate; L-glutamate; L-Glutamine; N-carbamoyl-L-aspartate; 5-phospho-α-D-ribose 1-diphosphate; UMP; UDP; orotidine 5'-phosphate; UTP; CTP